Reactions and enzymes of one metabolic pathway
1. Delphinidin 3-O-glucoside + UDP-L-rhamnose <=> Delphinidin 3-O-rutinoside + UDP
   enzyme:  (EC 2.4.1)
   note: UDP rhamnose:anthocyanidin-3-glucoside rhamnosyltransferase; natural substrates
   ids: KEGG R07903; MetaCyc RXN-15350
2. delphinidin 3-O-rutinoside + 1-O-4-hydroxybenzoyl-beta-D-glucose = delphinidin 3-O-rutinoside-7-O-glucoside + 4-hydroxybenzoate
   enzyme:  (EC 2.4.1)
   note: natural substrates
   ids: MetaCyc RXN-15351
3. delphinidin 3-O-rutinoside-7-O-glucoside + 1-O-4-hydroxybenzoyl-beta-D-glucose = delphinidin 3-O-rutinoside-7-O-(6-O-(p-hydroxybenzoyl)-glucoside) + D-glucopyranose
   enzyme:  (EC 2.3.1)
   note: natural substrates
   ids: MetaCyc RXN-15352
4. delphinidin 3-O-rutinoside-7-O-(6-O-(p-hydroxybenzoyl)-glucoside) + 1-O-4-hydroxybenzoyl-beta-D-glucose = delphinidin 3-O-rutinoside-7-O-(6-O-(4-O-(glucosyl)-oxybenzoyl)-glucoside) + 4-hydroxybenzoate + H+
   enzyme:  (EC 2.4.1)
   note: natural substrates
   ids: MetaCyc RXN-15353
5. delphinidin 3-O-rutinoside-7-O-(6-O-(4-O-(glucosyl)-oxybenzoyl)-glucoside) + 1-O-4-hydroxybenzoyl-beta-D-glucose = violdelphin + D-glucopyranose
   enzyme:  (EC 2.3.1)
   note: natural substrates
   ids: MetaCyc RXN-15354
Gene names in square brackets are Swiss-Prot proteins with that EC number.

Pathway: violdelphin biosynthesis (MetaCyc pathway; reactions matched in BKMS-react)